Cdiptos, Mettl3, IGF2BP1 mouse PMID:35122073
Organism: Mus musculus
Type: Gene Ontology causal activity model
Gene products: Cdiptos, Hnrnpk, Igf2bp1, Mettl3, Yap1

Activities:
1. activity of Cdiptos [PMID 35122073]
   occurs in: testis [PMID 35122073]
2. cis-regulatory region sequence-specific DNA binding, enabled by Cdiptos [PMID 35122073]
   input: Yap1 [PMID 35122073]
3. activity of Cdiptos [PMID 35122073]
   is causally upstream of or within step 4 (positive regulation of transcription by RNA polymerase II) [PMID 35122073]
4. positive regulation of transcription by RNA polymerase II
   input: Yap1 [PMID 35122073]
5. activity of Mettl3 [PMID 35122073]
   is causally upstream of or within chromosomal DNA methylation maintenance following DNA replication [PMID 35122073]
6. activity of Igf2bp1 [PMID 35122073]
   is causally upstream of or within step 7 (gene expression) [PMID 35122073]
7. gene expression
   input: Cdiptos [PMID 35122073]
8. activity of Igf2bp1 [PMID 35122073]
   is causally upstream of or within step 9 (RNA stabilization) [PMID 35122073]
9. RNA stabilization
   input: Cdiptos [PMID 35122073]
10. lncRNA binding, enabled by Hnrnpk [PMID 35122073]
11. protein binding, enabled by Cdiptos [PMID 35122073]